OR4M1 (Homo sapiens): relations recorded in Comparative Toxicogenomics Database
This database curates links between chemicals and genes. Its gene-to-gene pairs are inferred by rule, often only because both genes are linked to the same chemical, so the cited papers may not show a direct effect.

OR4M1 is affected by CGP 52608 [PMID 28238834]; aflatoxin B1 [PMID 27153756]; benzo[a]pyrene [PMID 27901495]; valproic acid [PMID 29154799].
OR4M1 is in a complex with RORA.